Proposed similarities and differences in the maps of E
The complete genome sequence of Pantoea ananatis AJ13355, an organism with great biotechnological potential. Yoshihiko Hara, et al. Appl Microbiol Biotechnol. 2012 Jan;93(1):331-341. PMC3251776, F6

Proposed similarities and differences in the maps of E. coli MG1655 and P. ananatis AJ13355 central carbon and ammonia metabolism based on the presence and absence of orthologous CDSs. The following color code was used: blue boxes, homologous CDSs; yellow boxes, CDSs in the P. ananatis genome that are not homologous in E. coli; orange box, CDS product that is active, due to the existence of the cofactor biosynthetic pathway in the P. ananatis genome, but not in E. coli K12; and white boxes, E. coli genes not found in the P. ananatis AJ13355 genome. Used abbreviations for metabolites are included as supplementary material (Table S). The reaction directions are indicated accordingly to previously published E. coli genome-scale metabolic reconstruction (Feist et al. )
